Organism: Homo sapiens
Source: UniProt family, family

Members (3):
- RPL39, RPL39L, RPL39P5

Category: Eukaryotic ribosomal protein eL39